A glycan

Properties
Composition: (Fuc3NAc)1 (LRha)4 (*)2

The glycan described above: (Fuc3NAc)1 (LRha)4 (*)2
KEGG glycan G11565

Comment
Fuc3NAc:3-acetamido-3,6-dideoxy-D-galactose[PMID:11728403]

Cross-references
GlyTouCan: G87309LX
JCGGDB: JCGG-STR017441

References
Ovod VV et al. Structure of the O polysaccharide and serological classification of Pseudomonas syringae pv. ribicola NCPPB 1010. Eur J Biochem 267:2372-9 (2000) PMID:10759863
Zdorovenko EL et al. Structural heterogeneity in the lipopolysaccharides of Pseudomonas syringae with O-polysaccharide chains having different repeating units. Carbohydr Res 336:329-36 (2001) PMID:11728403
